Acetate metabolism

Organism: Pseudomonas aeruginosa PAO1
Source: PAMDB

Proteins:
3-ketoacyl-CoA thiolase (fadA, PA3013); Acetate kinase (ackA, PA0836)

Metabolites:
Adenosine diphosphate; Coenzyme A; Phosphate; Acetoacetyl-CoA; Acetylphosphate; Pyrophosphate; Acetic acid; Adenosine monophosphate; Adenosine triphosphate; Acetoacetic acid; Acetyl-CoA